Organism: Mannheimia succiniciproducens (strain KCTC 0769BP / MBEL55E)

Sub-pathway: isopentenyl diphosphate from 1-deoxy-D-xylulose 5-phosphate
Step 1 of 6: 1-deoxy-D-xylulose 5-phosphate reductoisomerase, gene dxr (MS1928), UniProt Q65R75, EC 1.1.1.267
  1-deoxy-D-xylulose 5-phosphate + NADPH + H(+) => 2-C-methyl-D-erythritol 4-phosphate + NADP(+) [RHEA:13717]
  Cofactors: Mg(2+), Mn(2+)
  Evidence for the pathway: by sequence model
Step 2 of 6: 2-C-methyl-D-erythritol 4-phosphate cytidylyltransferase, gene ispD (MS2275), UniProt Q65Q78, EC 2.7.7.60
  2-C-methyl-D-erythritol 4-phosphate + CTP + H(+) = 4-CDP-2-C-methyl-D-erythritol + diphosphate [RHEA:13429]
  Function: Catalyzes the formation of 4-diphosphocytidyl-2-C-methyl-D-erythritol from CTP and 2-C-methyl-D-erythritol 4-phosphate (MEP).
  Evidence for the pathway: by sequence model
Step 3 of 6: 4-diphosphocytidyl-2-C-methyl-D-erythritol kinase, gene ispE (MS1535), UniProt Q65SB8, EC 2.7.1.148
  4-CDP-2-C-methyl-D-erythritol + ATP = 4-CDP-2-C-methyl-D-erythritol 2-phosphate + ADP + H(+) [RHEA:18437]
  Function: Catalyzes the phosphorylation of the position 2 hydroxy group of 4-diphosphocytidyl-2C-methyl-D-erythritol.
  Evidence for the pathway: by sequence model
Step 4 of 6: 2-C-methyl-D-erythritol 2,4-cyclodiphosphate synthase, gene ispF (MS2274), UniProt Q65Q79, EC 4.6.1.12
  4-CDP-2-C-methyl-D-erythritol 2-phosphate = 2-C-methyl-D-erythritol 2,4-cyclic diphosphate + CMP [RHEA:23864]
  Cofactors: a divalent metal cation
  Function: Involved in the biosynthesis of isopentenyl diphosphate (IPP) and dimethylallyl diphosphate (DMAPP), two major building blocks of isoprenoid compounds. Catalyzes the conversion of 4-diphosphocytidyl-2-C-methyl-D-erythritol 2-phosphate (CDP-ME2P) to 2-C-methyl-D-erythritol 2,4-cyclodiphosphate (ME-CPP) with a corresponding release of cytidine 5-monophosphate (CMP).
  Evidence for the pathway: by sequence model
Step 5 of 6: 4-hydroxy-3-methylbut-2-en-1-yl diphosphate synthase (flavodoxin), gene ispG (MS1919), UniProt Q65R84, EC 1.17.7.3
  (2E)-4-hydroxy-3-methylbut-2-enyl diphosphate + oxidized [flavodoxin] + H2O + 2 H(+) = 2-C-methyl-D-erythritol 2,4-cyclic diphosphate + reduced [flavodoxin] [RHEA:43604]
  Cofactors: [4Fe-4S] cluster
  Function: Converts 2C-methyl-D-erythritol 2,4-cyclodiphosphate (ME-2,4cPP) into 1-hydroxy-2-methyl-2-(E)-butenyl 4-diphosphate.
  Evidence for the pathway: by sequence model
Step 6 of 6: 4-hydroxy-3-methylbut-2-enyl diphosphate reductase, gene ispH (MS1749), UniProt Q65RQ4, EC 1.17.7.4
  isopentenyl diphosphate + 2 oxidized [2Fe-2S]-[ferredoxin] + H2O = (2E)-4-hydroxy-3-methylbut-2-enyl diphosphate + 2 reduced [2Fe-2S]-[ferredoxin] + 2 H(+) [RHEA:24488]
  dimethylallyl diphosphate + 2 oxidized [2Fe-2S]-[ferredoxin] + H2O = (2E)-4-hydroxy-3-methylbut-2-enyl diphosphate + 2 reduced [2Fe-2S]-[ferredoxin] + 2 H(+) [RHEA:24825]
  Cofactors: [4Fe-4S] cluster
  Evidence for the pathway: by sequence model

Pathway: isopentenyl diphosphate biosynthesis via DXP pathway (isoprenoid biosynthesis) in Mannheimia succiniciproducens (strain KCTC 0769BP / MBEL55E).
